Organism: Homo sapiens
Source: miRTarBase
Content: experimentally tested microRNA to target interactions; genes are those of the organism named

Weak evidence from HITS-CLIP, PMID 19536157 (4):
LCE1A, CDH5, CDCA4, SNX12

Weak evidence from HITS-CLIP, PMID 23313552 (5):
ATP1B3, DCUN1D5, FOLR1, MAU2, SRCAP

Weak evidence from HITS-CLIP, PMID 23824327 (5):
IQSEC1, MPHOSPH8, PMEPA1, THBD, XKR4

Weak evidence from HITS-CLIP, PMID 27418678 (1):
SH3TC2

Weak evidence from PAR-CLIP, PMID 20371350 (3):
- BCL2L12 (BCL2 like 12)
- SLC6A9 (solute carrier family 6 member 9)
- ZNF322P1 (zinc finger protein 322 pseudogene 1)

Weak evidence from PAR-CLIP, PMID 21572407 (3):
AURKA, SH3GLB1, ZMAT4

Weak evidence from PAR-CLIP, PMID 22012620 (5):
- N4BP1 (NEDD4 binding protein 1)
- CRIPTO3 (cripto, EGF-CFC family member 3)
- PUM2 (pumilio RNA binding family member 2)
- RBMS2 (RNA binding motif single stranded interacting protein 2)
- FRK (fyn related Src family tyrosine kinase)

Weak evidence from PAR-CLIP, PMID 22100165 (3):
- AGO1 (argonaute RISC component 1)
- AIRIM (AFG2 interacting ribosome maturation factor)
- CTIF (cap binding complex dependent translation initiation factor)

Weak evidence from PAR-CLIP, PMID 22291592 (1):
KMT2A

Weak evidence from PAR-CLIP, PMID 23446348 (7):
CDKN1B, FBXO41, SMUG1, NABP1, NUP62, YTHDF3, EVX1

Weak evidence from PAR-CLIP, PMID 23592263 (45):
- ALS2CL (ALS2 C-terminal like)
- AMER1 (APC membrane recruitment protein 1)
- AMOTL2 (angiomotin like 2)
- ATP6V0A2 (ATPase H+ transporting V0 subunit a2)
- ATXN7L3B (ataxin 7 like 3B)
- BCL7B (BAF chromatin remodeling complex subunit BCL7B)
- BICRAL (BICRA like chromatin remodeling complex associated protein)
- CAVIN1 (caveolae associated protein 1)
- CBX5 (chromobox 5)
- CDC42SE1 (CDC42 small effector 1)
- CTDNEP1 (CTD nuclear envelope phosphatase 1)
- DNM2 (dynamin 2)
- EXT2 (exostosin glycosyltransferase 2)
- GJB1 (gap junction protein beta 1)
- GXYLT2 (glucoside xylosyltransferase 2)
- HOXC4 (homeobox C4)
- KCNH1 (potassium voltage-gated channel subfamily H member 1)
- KMT2D (lysine methyltransferase 2D)
- LMNB2 (lamin B2)
- MARK2 (microtubule affinity regulating kinase 2)
- MEX3A (mex-3 RNA binding family member A)
- MIDN (midnolin)
- NEUROD2 (neuronal differentiation 2)
- NOC2L (NOC2 like nucleolar associated transcriptional repressor)
- PACSIN1 (protein kinase C and casein kinase substrate in neurons 1)
- PPM1L (protein phosphatase, Mg2+/Mn2+ dependent 1L)
- PRICKLE4 (prickle planar cell polarity protein 4)
- REEP5 (receptor accessory protein 5)
- RGMB (repulsive guidance molecule BMP co-receptor b)
- RPL13A (ribosomal protein L13a)
- RPS24 (ribosomal protein S24)
- SDC2 (syndecan 2)
- SRSF1 (serine and arginine rich splicing factor 1)
- SSTR1 (somatostatin receptor 1)
- SUV39H1 (SUV39H1 histone lysine methyltransferase)
- SYT7 (synaptotagmin 7)
- TBC1D2B (TBC1 domain family member 2B)
- TIMM22 (translocase of inner mitochondrial membrane 22)
- TMEM109 (transmembrane protein 109)
- TMPRSS5 (transmembrane serine protease 5)
- TXNIP (thioredoxin interacting protein)
- UPK2 (uroplakin 2)
- WNT7B (Wnt family member 7B)
- ZNF444 (zinc finger protein 444)
- ZSWIM4 (zinc finger SWIM-type containing 4)

Weak evidence from PAR-CLIP, PMID 24398324 (4):
CCNL1, GIGYF1, RAB25, SOD2

Weak evidence from PAR-CLIP, PMID 26701625 (40):
- ACACA (acetyl-CoA carboxylase alpha)
- BCL2L1 (BCL2 like 1)
- BSN (bassoon presynaptic cytomatrix protein)
- CAPS (calcyphosine)
- CBX6 (chromobox 6)
- CDKN1A (cyclin dependent kinase inhibitor 1A)
- CHCHD10 (coiled-coil-helix-coiled-coil-helix domain containing 10)
- FKBP8 (FKBP prolyl isomerase 8)
- FZR1 (fizzy and cell division cycle 20 related 1)
- GAN (gigaxonin)
- GDF15 (growth differentiation factor 15)
- LDB1 (LIM domain binding 1)
- LUZP1 (leucine zipper protein 1)
- MLLT1 (MLLT1 super elongation complex subunit)
- NACC2 (NACC family member 2)
- NFE2L1 (NFE2 like bZIP transcription factor 1)
- NLE1 (notchless homolog 1)
- NPLOC4 (NPL4 homolog, ubiquitin recognition factor)
- NR1H2 (nuclear receptor subfamily 1 group H member 2)
- NUMBL (NUMB like endocytic adaptor protein)
- PLAGL2 (PLAG1 like zinc finger 2)
- PRAG1 (PEAK1 related, kinase-activating pseudokinase 1)
- PRSS8 (serine protease 8)
- RANGAP1 (Ran GTPase activating protein 1)
- RCOR1 (REST corepressor 1)
- REEP4 (receptor accessory protein 4)
- RHBDF2 (rhomboid 5 homolog 2)
- RHOG (ras homolog family member G)
- RPAP1 (RNA polymerase II associated protein 1)
- SBNO1 (strawberry notch homolog 1)
- SEC61A1 (SEC61 translocon subunit alpha 1)
- SLC25A22 (solute carrier family 25 member 22)
- SOCS7 (suppressor of cytokine signaling 7)
- SOWAHC (sosondowah ankyrin repeat domain family member C)
- TFAP2A (transcription factor AP-2 alpha)
- TM9SF4 (transmembrane 9 superfamily member 4)
- TPI1 (triosephosphate isomerase 1)
- TRPV2 (transient receptor potential cation channel subfamily V member 2)
- TTYH3 (tweety family member 3)
- WDR82 (WD repeat domain 82)

Weak evidence from PAR-CLIP, PMID 27292025 (12):
ABCG4, ARL6IP1, DRG1, EIF5AL1, LINC03040, MCFD2, NUDT3, POTEG, POTEM, RPL41, RUBCNL, ZNF614

microRNA: hsa-miR-6879-5p
